Pathway: geranylgeranyl diphosphate biosynthesis
Organism: Fusarium fujikuroi (Bakanae and foot rot disease fungus) (Gibberella fujikuroi)

Class: Isoprenoid biosynthesis

Sub-pathway: geranylgeranyl diphosphate from farnesyl diphosphate and isopentenyl diphosphate
Step 1 of 1: Geranylgeranyl pyrophosphate synthase, gene GGS, UniProt Q92236, EC 2.5.1.-, 2.5.1.1, 2.5.1.29, 2.5.1.10
  isopentenyl diphosphate + dimethylallyl diphosphate = (2E)-geranyl diphosphate + diphosphate [RHEA:22408]
  isopentenyl diphosphate + (2E)-geranyl diphosphate = (2E,6E)-farnesyl diphosphate + diphosphate [RHEA:19361]
  isopentenyl diphosphate + (2E,6E)-farnesyl diphosphate = (2E,6E,10E)-geranylgeranyl diphosphate + diphosphate [RHEA:17653]
  Cofactors: Mg(2+)
  Location: Cytoplasm
